EC 2.4.1.380: GDP-Man:alpha-D-Man-(1->3)-alpha-D-Gal diphosphoundecaprenol alpha-1,2-mannosyltransferase (BRENDA)
Synonyms: rfbW, wbaW
MetaCyc pathways: Salmonella enterica serotype O:8 O antigen biosynthesis

Liu, D.; Haase, A.; Lindqvist, L.; Lindberg, A.; Reeves, P. Glycosyl transferases of O-antigen biosynthesis in Salmonella enterica Identification and characterization of transferase genes of groups B, C2, and E1 (1993), J. Bacteriol., 175, 3408-3413 .
Organisms: Salmonella enterica subsp. enterica serovar Typhimurium, Salmonella enterica subsp. enterica serovar Typhimurium ATCC 700720
Substrates and products: GDP-alpha-D-mannose + alpha-D-Man-(1->3)-alpha-D-Gal-PP-undecaprenol -> GDP + alpha-D-Man-(1->2)-alpha-D-Man-(1->3)-alpha-D-Gal-PP-undecaprenol [Salmonella enterica subsp. enterica serovar Typhimurium, Salmonella enterica subsp. enterica serovar Typhimurium ATCC 700720]
Function: physiological function (in Salmonella enterica, the O antigens differ in their sugar composition and glycosidic linkages. RfbW is the second mannosyl transferase involved in biosynthesis of the repeat unit of O antigens in Salmonella group C2 strains) [Salmonella enterica subsp. enterica serovar Typhimurium]
Localisation: membrane [Salmonella enterica subsp. enterica serovar Typhimurium]
Names used: rfbW [Salmonella enterica subsp. enterica serovar Typhimurium]

Brown, P.; Romans, L.; Reeves, P. Cloning of the rfb gene cluster of a group C2 Salmonella strain comparison with the rfb regions of groups B and D (1991), Mol. Microbiol., 5, 1873-1881 .
Organisms: Salmonella enterica subsp. enterica serovar Muenchen, Salmonella enterica subsp. enterica serovar Muenchen M67
Function: physiological function (comparison of the Rfb gene cluster of group B strain LT2 and group D strain Ty2 reveals an 11.8 kb central region of limited similarity flanked by regions of high similarity in group C2 strain M67. Expression of the genes from the central region confer a group C2 O-antigen structure on a Salmonella LT2 partial deletion strain) [Salmonella enterica subsp. enterica serovar Muenchen]
Names used: rfbW [Salmonella enterica subsp. enterica serovar Muenchen]

Brown, P.; Romana, L.; Reeves, P. Molecular analysis of the rfb gene cluster of Salmonella serovar muenchen (strain M67) the genetic basis of the polymorphism between groups C2 and B (1992), Mol. Microbiol., 6, 1385-1394.
Organisms: Salmonella enterica subsp. enterica serovar Muenchen, Salmonella enterica subsp. enterica serovar Muenchen M67
Function: physiological function (in Salmonella group C2, the rfb (O antigen) gene cluster differs from that of group B. The O antigens of groups C2 and B have the same sugars but differ in structure. A block of seven open reading frames is unique to group C2 which encode the O antigen polymerase (RfbC) and the transferases responsible for assembly of the group C2 O antigen) [Salmonella enterica subsp. enterica serovar Muenchen]
Names used: rfbW [Salmonella enterica subsp. enterica serovar Muenchen]